MNXR169631: reaction in the MetaNetX namespace

Reaction: cytidine(48) in tRNA(Asp) + S-adenosyl-L-methionine = 5-methylcytidine(48) in tRNA(Asp) + S-adenosyl-L-homocysteine
Not balanced or not checked.
Compounds:
- cytidine(48) in tRNA(Asp) (MNXM1090601; rheaG:12911)
- S-adenosyl-L-methionine (MNXM1363767; chebi:59789), C15H23N6O5S, charge 1, SMILES C[S+](CC[C@H]([NH3+])C(=O)[O-])C[C@H]1O[C@@H](N2C=NC3=C2N=CN=C3N)[C@H](O)[C@@H]1O
- 5-methylcytidine(48) in tRNA(Asp) (MNXM1090603; rheaG:12913)
- S-adenosyl-L-homocysteine (MNXM1102167; chebi:57856), C14H20N6O5S, charge 0, SMILES NC1=NC=NC2=C1N=CN2[C@@H]1O[C@H](CSCC[C@H]([NH3+])C(=O)[O-])[C@@H](O)[C@H]1O

The same reaction in each source database:
- Rhea 51176: cytidine(48) in tRNA(Asp) + S-adenosyl-L-methionine = 5-methylcytidine(48) in tRNA(Asp) + S-adenosyl-L-homocysteine + H(+)
